Reaction: H(+) [side 1] + ADP [side 1] + glutathione [side 1] + phosphate [side 1] = ATP [side 1] + glutathione [side 2] + H2O [side 1]
Mass and charge balanced. Transport between compartments.
Compounds:
- H(+) (MNXM1; mnx:PROTON), H, charge 1, SMILES [H+]
- ADP (MNXM40333; chebi:456216), C10H12N5O10P2, charge -3, SMILES NC1=NC=NC2=C1N=CN2[C@@H]1O[C@H](COP(=O)([O-])OP(=O)([O-])[O-])[C@@H](O)[C@H]1O
- glutathione (MNXM490899; chebi:57925), C10H16N3O6S, charge -1, SMILES [NH3+][C@@H](CCC(=O)N[C@@H](CS)C(=O)NCC(=O)[O-])C(=O)[O-]
- phosphate (MNXM9; chebi:43474), HO4P, charge -2, SMILES [H]OP(=O)([O-])[O-]
- ATP (MNXM3; chebi:30616), C10H12N5O13P3, charge -4, SMILES NC1=NC=NC2=C1N=CN2[C@@H]1O[C@H](COP(=O)([O-])OP(=O)([O-])OP(=O)([O-])[O-])[C@@H](O)[C@H]1O
- H2O (WATER; mnx:WATER), H2O, charge 0, SMILES [H]O[H]

The same reaction in each source database:
- BiGG: ADP C10H12N5O10P2 [cytosol] + Reduced glutathione [cytosol] + H+ [cytosol] + Phosphate [cytosol] = ATP C10H12N5O13P3 [cytosol] + H2O H2O [cytosol] + Reduced glutathione [periplasm]
- BiGG: ADP C10H12N5O10P2 [vacuole] + Reduced glutathione [vacuole] + H+ [vacuole] + Phosphate [vacuole] = Reduced glutathione [cytosol] + ATP C10H12N5O13P3 [vacuole] + H2O H2O [vacuole]
- BiGG: ADP C10H12N5O10P2 [cytosol] + Reduced glutathione [cytosol] + H+ [cytosol] + Phosphate [cytosol] = ATP C10H12N5O13P3 [cytosol] + H2O H2O [cytosol] + Reduced glutathione [extracellular]
- MetaCyc: glutathione [outside] + ATP [inside] + H2O [inside] => glutathione [inside] + ADP [inside] + phosphate [inside] + H+ [inside]
- ModelSEED: H2O [inside] + ATP [inside] + GSH [outside] = ADP [inside] + Phosphate [inside] + GSH [inside] + H+ [inside]

Names: Reduced glutathione via ABC system (periplasm); Reduced glutathione via ABC system vacuolar; Glutathione transport; RXN0-11.cp; Reduced glutathione via ABC system; Reduced glutathione via ABC system (vacuolar); GTHRDabcv; ABC-type glutathione transporter
EC numbers: 7.4.2.10 (ABC-type glutathione transporter); 7.4.2.i
Source identifiers: BiGG GTHRDabcpp, BiGG GTHRDabcv, BiGG GTHRDt2_1, MetaCyc RXN0-11, ModelSEED rxn08676, ModelSEED rxn13306
MetaNetX MNXR100448
